Type: synthetic organic

Targets:
α2A-adrenoceptor [ADRA2A] (antagonist; pKi 5.5-6.8; human; PMID 1353247, 7908642, 35224877)
α2B-adrenoceptor [ADRA2B] (antagonist, selective; pKi 6.8-7.7; human; PMID 7996470, 1353247, 7908642, 35224877)
α2C-adrenoceptor [ADRA2C] (antagonist, selective; pKi 6.9-7.5; human; PMID 2849109, 10531390, 15655528, 12770928)

Ligand: ARC-239